Netilmicin sulfate (JAN/USP)
KEGG drug D00867
Also called: Netromycin (TN)

Properties
Formula: (C21H41N5O7)2. 5H2SO4
Exact mass: 1440.4381
Mol weight: 1441.56

Efficacy
Antibacterial, Protein biosynthesis inhibitor

Targets
30S ribosomal subunit

Pathways of the targets
Ribosome (ko03010)

Interactions
Drug interaction

Class
Antibacterial
DG01447  Aminoglycoside antibiotic

Classification
Anatomical Therapeutic Chemical (ATC) classification > J ANTIINFECTIVES FOR SYSTEMIC USE > J01 ANTIBACTERIALS FOR SYSTEMIC USE > J01G AMINOGLYCOSIDE ANTIBACTERIALS > J01GB Other aminoglycosides > J01GB07 Netilmicin
Anatomical Therapeutic Chemical (ATC) classification > S SENSORY ORGANS > S01 OPHTHALMOLOGICALS > S01A ANTIINFECTIVES > S01AA Antibiotics > S01AA23 Netilmicin
Drug groups > Antibacterial > DG01447  Aminoglycoside antibiotic > DG00609  Netilmicin
Antimicrobials > Antibacterials > Protein biosynthesis inhibitor > Aminoglycoside

Comment
ATC code: J01GB07 S01AA23
Chemical structure group: DG00609

Cross-references
CAS: 56391-57-2
PubChem: 7847932
ChEBI: 7529
LigandBox: D00867
J-GLOBAL: J245.492K
